GPR150: pathway-derived functional interactions
Reactome functional interaction network. Organism: Homo sapiens.

GPR150 is acted on by [catalysis, same complex, shared input] GNAS, GNB1, GNG2.
GPR150 is acted on by [catalysis, shared input] ADORA2B.